Curated chemical-gene interactions, Comparative Toxicogenomics Database
Organism: Mus musculus

Effects on cell and tissue processes:
- the compound inhibits the reaction [Rotenone results in increased cell death], in Dopaminergic Neurons (PMID 22041943)
- the compound inhibits the reaction [Rotenone affects locomotion involved in locomotory behavior] (PMID 22041943)

Compound: UCP0054278 (MeSH C540764)
